An enzyme

This enzyme is Transferred to 3.6.5.5.
EC 3.6.1.50
Class: Hydrolases > Acting on acid anhydrides > In phosphorus-containing anhydrides

## Comment
- Transferred entry: dynamin GTPase. Now EC 3.6.5.5, dynamin GTPase

## History
- EC 3.6.1.50 created 2000, deleted 2003
